Pathway: L-proline biosynthesis
Organism: Escherichia coli (strain K12 / DH10B)

Class: Amino-acid biosynthesis

Sub-pathway: L-glutamate 5-semialdehyde from L-glutamate
Step 1 of 2: Glutamate 5-kinase, gene proB (ECDH10B_0224), UniProt B1XDY5, EC 2.7.2.11
  L-glutamate + ATP = L-glutamyl 5-phosphate + ADP [RHEA:14877]
  Location: Cytoplasm
  Function: Catalyzes the transfer of a phosphate group to glutamate to form L-glutamate 5-phosphate.
  Evidence for the pathway: by sequence model
Step 2 of 2: Gamma-glutamyl phosphate reductase, gene proA (ECDH10B_0225), UniProt B1XDY6, EC 1.2.1.41
  L-glutamate 5-semialdehyde + phosphate + NADP(+) = L-glutamyl 5-phosphate + NADPH + H(+) [RHEA:19541]
  Location: Cytoplasm
  Evidence for the pathway: by sequence model
